bZIP transcription factor complex, ATF7-CEBPG
Organism: Homo sapiens
Complex Portal accession: CPX-6782
Assembly: Heterodimer

Transcription factor complex which binds to a specific DNA consensus sequence to regulate transcription. The DNA recognition sequence depends on the composition of the bZIP dimer with the complex either binding to the preferred region of one of the partners or to a novel bZIP cognate site.

Properties: Dimerization is mediated by the basic leucine-zipper (bZIP) 60-80 amino acid domain, consisting of a highly conserved DNA binding basic region and a more diversified leucine zipper dimerization region. The latter domain adopts an alpha helical structure where leucine, or leucine-like, side chains line up on the same side of the helix and interact with the alpha helix of the leucine zipper of the other family member to enable dimer formation. DNA binding specificity appears to be linked to low-affinity binding sites which guide transcription factors to their cognate target sites.

Gene Ontology: DNA-binding transcription factor activity, RNA polymerase II-specific (GO:0000981); regulation of transcription by RNA polymerase II (GO:0006357); RNA polymerase II transcription regulatory region sequence-specific DNA binding (GO:0000977); RNA polymerase II transcription regulator complex (GO:0090575); nucleus (GO:0005634)

Components:
- ATF7 (Cyclic AMP-dependent transcription factor ATF-7, UniProt P17544), 1 copy
- CEBPG (CCAAT/enhancer-binding protein gamma, UniProt P53567), 1 copy

Evidence: physical interaction evidence used in manual assertion (ECO:0000353); intact:EBI-10890833
References: PMID 20102225, PMID 28186491, PMID 23661758